spermidine synthase
Rhea reaction RHEA:12721

Enzyme classification: EC 2.5.1.16, spermidine synthase
Equation: S-adenosyl 3-(methylsulfanyl)propylamine + putrescine = S-methyl-5'-thioadenosine + spermidine + H(+)
Left side:
- S-adenosyl 3-(methylsulfanyl)propylamine [S-adenosylmethioninaminium]: CHEBI:57443; formula C14H24N6O3S, charge 2; SMILES C[S+](CCC[NH3+])C[C@H]1O[C@@H](n2cnc3c(N)ncnc32)[C@H](O)[C@@H]1O
- putrescine [1,4-butanediammonium]: CHEBI:326268; formula C4H14N2, charge 2; SMILES [NH3+]CCCC[NH3+]
Right side:
- S-methyl-5'-thioadenosine [5'-S-methyl-5'-thioadenosine]: CHEBI:17509; formula C11H15N5O3S, charge 0; SMILES CSC[C@H]1O[C@@H](n2cnc3c(N)ncnc32)[C@H](O)[C@@H]1O
- spermidine [spermidine(3+)]: CHEBI:57834; formula C7H22N3, charge 3; SMILES [NH3+]CCCC[NH2+]CCC[NH3+]
- H(+) [hydron]: CHEBI:15378; formula H, charge 1; SMILES [H+]
Reaction SMILES (left to right): C[S+](CCC[NH3+])C[C@H]1O[C@@H](N2C=NC3=C2N=CN=C3N)[C@H](O)[C@@H]1O.[NH3+]CCCC[NH3+]>>CSC[C@H]1O[C@@H](N2C=NC3=C2N=CN=C3N)[C@H](O)[C@@H]1O.[NH3+]CCCC[NH2+]CCC[NH3+].[H+]
Status: approved, chemically balanced.
Gene Ontology function: GO:0004766 spermidine synthase activity
Cross-references: Reactome R-HSA-351215.4; EcoCyc SPERMIDINESYN-RXN; KEGG R01920; MetaCyc SPERMIDINESYN-RXN

Enzymes curated in Swiss-Prot (232 proteins, 218 organisms):
- Erythroxylum coca (Coca plant): SPDS1, Spermidine synthase 1 (A0A9E9KU69; physiological direction left-to-right; experimental; PMID:36442128); SPMT, Bifunctional spermidine synthase/N-methyltransferase (A0A9E9KUX0; physiological direction left-to-right; experimental; PMID:36442128)
- Escherichia coli (strain K12): speE, Polyamine aminopropyltransferase (P09158; experimental; PMID:23001854, PMID:4572733)
- Helicobacter pylori (strain ATCC 700392 / 26695) (Campylobacter pylori): speE, Polyamine aminopropyltransferase (O25503; experimental; PMID:16009566)
- Homo sapiens (Human): SRM, Spermidine synthase (P19623; experimental; PMID:17585781)
- Pyrococcus furiosus (strain ATCC 43587 / DSM 3638 / JCM 8422 / Vc1): speE, Polyamine aminopropyltransferase (Q8U4G1; experimental; PMID:17545282)
- Saccharolobus solfataricus (strain ATCC 35092 / DSM 1617 / JCM 11322 / P2) (Sulfolobus solfataricus): speE, Polyamine aminopropyltransferase (Q9UXE4; experimental; PMID:3096734)
- Saccharomyces cerevisiae (strain ATCC 204508 / S288c) (Baker's yeast): SPE3, Spermidine synthase SPE3 (Q12074; physiological direction left-to-right; experimental; PMID:9073064)
- Thermococcus kodakarensis (strain ATCC BAA-918 / JCM 12380 / KOD1) (Pyrococcus kodakaraensis (strain KOD1)): speE, Polyamine aminopropyltransferase (Q5JFG9; experimental; PMID:20675472)
- Thermotoga maritima (strain ATCC 43589 / DSM 3109 / JCM 10099 / NBRC 100826 / MSB8): speE, Polyamine aminopropyltransferase (Q9WZC2; experimental; PMID:11731804, PMID:17585781)
- Acetivibrio thermocellus (strain ATCC 27405 / DSM 1237 / JCM 9322 / NBRC 103400 / NCIMB 10682 / NRRL B-4536 / VPI 7372) (Clostridium thermocellum): speE, Polyamine aminopropyltransferase (A3DDA0; by sequence model)
- Aeropyrum pernix (strain ATCC 700893 / DSM 11879 / JCM 9820 / NBRC 100138 / K1): speE, Polyamine aminopropyltransferase (Q9YE02; by sequence model)
- Agathobacter rectalis (strain ATCC 33656 / DSM 3377 / JCM 17463 / KCTC 5835 / VPI 0990) (Eubacterium rectale): speE, Polyamine aminopropyltransferase (C4ZDU4; by sequence model)
- Alkalilimnicola ehrlichii (strain ATCC BAA-1101 / DSM 17681 / MLHE-1): speE, Polyamine aminopropyltransferase (Q0ACK7; by sequence model)
- Alkaliphilus metalliredigens (strain QYMF): speE, Polyamine aminopropyltransferase (A6TRI3; by sequence model)
- Alkaliphilus oremlandii (strain OhILAs) (Clostridium oremlandii (strain OhILAs)): speE, Polyamine aminopropyltransferase (A8MLM9; by sequence model)
- Aquifex aeolicus (strain VF5): speE1, Polyamine aminopropyltransferase 1 (O66473; by sequence model); speE2, Polyamine aminopropyltransferase 2 (O67365; by sequence model)
- Arabidopsis thaliana (Mouse-ear cress): SPDSYN2, Spermidine synthase 2 (O48661); SPDSYN1, Spermidine synthase 1 (Q9ZUB3)
- Archaeoglobus fulgidus (strain ATCC 49558 / DSM 4304 / JCM 9628 / NBRC 100126 / VC-16): speE, Polyamine aminopropyltransferase (O27950; by sequence model)
- Bacillus anthracis: speE1, Polyamine aminopropyltransferase 1 (Q81JT0; by sequence model); speE2, Polyamine aminopropyltransferase 2 (Q81X05; by sequence model)
- Bacillus cereus (strain ATCC 10987 / NRS 248): speE, Polyamine aminopropyltransferase (Q72X78; by sequence model)
- Bacillus cereus (strain ATCC 14579 / DSM 31 / CCUG 7414 / JCM 2152 / NBRC 15305 / NCIMB 9373 / NCTC 2599 / NRRL B-3711): speE1, Polyamine aminopropyltransferase 1 (Q814Q1; by sequence model); speE2, Polyamine aminopropyltransferase 2 (Q815E8; by sequence model)
- Bacillus cytotoxicus (strain DSM 22905 / CIP 110041 / 391-98 / NVH 391-98): speE, Polyamine aminopropyltransferase (A7GVB2; by sequence model)
- Bacillus mycoides (strain KBAB4) (Bacillus weihenstephanensis): speE, Polyamine aminopropyltransferase (A9VSG3; by sequence model)
- Bacillus subtilis (strain 168): speE, Polyamine aminopropyltransferase (P70998; by sequence model)
- Bifidobacterium longum (strain NCC 2705): speE, Probable polyamine aminopropyl transferase (Q8G4L4)
- Buchnera aphidicola subsp. Acyrthosiphon pisum (strain 5A): speE, Polyamine aminopropyltransferase (B8D908; by sequence model)
- Buchnera aphidicola subsp. Acyrthosiphon pisum (strain APS) (Acyrthosiphon pisum symbiotic bacterium): speE, Polyamine aminopropyltransferase (P57305; by sequence model)
- Buchnera aphidicola subsp. Acyrthosiphon pisum (strain Tuc7): speE, Polyamine aminopropyltransferase (B8D7B3; by sequence model)
- Buchnera aphidicola subsp. Schizaphis graminum (strain Sg): speE, Polyamine aminopropyltransferase (Q8K9T5; by sequence model)
- Caldanaerobacter subterraneus subsp. tengcongensis (strain DSM 15242 / JCM 11007 / NBRC 100824 / MB4) (Thermoanaerobacter tengcongensis): speE2, Polyamine aminopropyltransferase 2 (Q8R977; by sequence model); speE1, Polyamine aminopropyltransferase 1 (Q8RA94; by sequence model)
- Caldicellulosiruptor bescii (strain ATCC BAA-1888 / DSM 6725 / KCTC 15123 / Z-1320) (Anaerocellum thermophilum): speE, Polyamine aminopropyltransferase (B9MRW0; by sequence model)
- Caldicellulosiruptor saccharolyticus (strain ATCC 43494 / DSM 8903 / Tp8T 6331): speE, Polyamine aminopropyltransferase (A4XKM9; by sequence model)
- Chromobacterium violaceum (strain ATCC 12472 / DSM 30191 / JCM 1249 / CCUG 213 / NBRC 12614 / NCIMB 9131 / NCTC 9757 / MK): speE, Polyamine aminopropyltransferase (Q7NQK7; by sequence model)
- Citrobacter koseri (strain ATCC BAA-895 / CDC 4225-83 / SGSC4696): speE, Polyamine aminopropyltransferase (A8ALG8; by sequence model)
- Clostridioides difficile (strain 630) (Peptoclostridium difficile): speE, Polyamine aminopropyltransferase (Q18A85; by sequence model)
- Clostridium acetobutylicum (strain ATCC 824 / DSM 792 / JCM 1419 / IAM 19013 / LMG 5710 / NBRC 13948 / NRRL B-527 / VKM B-1787 / 2291 / W): speE, Polyamine aminopropyltransferase (Q97FX3; by sequence model)
- Clostridium beijerinckii (strain ATCC 51743 / NCIMB 8052) (Clostridium acetobutylicum): speE, Polyamine aminopropyltransferase (A6M1N9; by sequence model)
- Clostridium botulinum (strain Alaska E43 / Type E3): speE, Polyamine aminopropyltransferase (B2V328; by sequence model)
- Clostridium botulinum (strain Eklund 17B / Type B): speE, Polyamine aminopropyltransferase (B2TMY2; by sequence model)
- Clostridium kluyveri (strain ATCC 8527 / DSM 555 / NBRC 12016 / NCIMB 10680 / K1): speE, Polyamine aminopropyltransferase (A5N219; by sequence model)
- Clostridium kluyveri (strain NBRC 12016): speE, Polyamine aminopropyltransferase (B9E5S1; by sequence model)
- Clostridium perfringens (strain 13 / Type A): speE, Polyamine aminopropyltransferase (Q8XMY8; by sequence model)
- Clostridium perfringens (strain ATCC 13124 / DSM 756 / JCM 1290 / NCIMB 6125 / NCTC 8237 / Type A): speE, Polyamine aminopropyltransferase (Q0TTQ7; by sequence model)
- Clostridium perfringens (strain SM101 / Type A): speE, Polyamine aminopropyltransferase (Q0SVK7; by sequence model)
- Clostridium tetani (strain Massachusetts / E88): speE, Polyamine aminopropyltransferase (Q891W4; by sequence model)
- Coffea arabica (Arabian coffee): Spermidine synthase (O82147)
- Corynebacterium efficiens (strain DSM 44549 / YS-314 / AJ 12310 / JCM 11189 / NBRC 100395): speE, Polyamine aminopropyltransferase (Q8FMF7; by sequence model)
- Datura stramonium (Jimsonweed) (Common thornapple): Spermidine synthase 1 (Q96556); Spermidine synthase 2 (Q96557)
- Desulforudis audaxviator (strain MP104C): speE, Polyamine aminopropyltransferase (B1I5Z0; by sequence model)
- Dictyostelium discoideum (Social amoeba): spsA, Spermidine synthase (Q9XY92)
- Enterobacter sp. (strain 638): speE, Polyamine aminopropyltransferase (A4W6M6; by sequence model)
- Erwinia tasmaniensis (strain DSM 17950 / CFBP 7177 / CIP 109463 / NCPPB 4357 / Et1/99): speE, Polyamine aminopropyltransferase (B2VD21; by sequence model)
- Erythroxylum novogranatense (Peruvian coca) (Erythroxylum coca var. novogranatense): SPDS1, Spermidine synthase 1 (A0AAV8SEA8; physiological direction left-to-right; by similarity); SPMT, Bifunctional spermidine synthase/N-methyltransferase (A0AAV8SY32; physiological direction left-to-right; by similarity)
- Escherichia coli (strain 55989 / EAEC): speE, Polyamine aminopropyltransferase (B7LFY8; by sequence model)
- Escherichia coli (strain ATCC 8739 / DSM 1576 / NBRC 3972 / NCIMB 8545 / WDCM 00012 / Crooks): speE, Polyamine aminopropyltransferase (B1IQL9; by sequence model)
- Escherichia coli (strain K12 / DH10B): speE, Polyamine aminopropyltransferase (B1XC96; by sequence model)
- Escherichia coli (strain K12 / MC4100 / BW2952): speE, Polyamine aminopropyltransferase (C4ZRL4; by sequence model)
- Escherichia coli (strain SE11): speE, Polyamine aminopropyltransferase (B6HZ96; by sequence model)
- Escherichia coli (strain SMS-3-5 / SECEC): speE, Polyamine aminopropyltransferase (B1LGS2; by sequence model)
- Escherichia coli (strain UTI89 / UPEC): speE, Polyamine aminopropyltransferase (Q1RG70; by sequence model)
- Escherichia coli O127:H6 (strain E2348/69 / EPEC): speE, Polyamine aminopropyltransferase (B7UIG9; by sequence model)
- Escherichia coli O139:H28 (strain E24377A / ETEC): speE, Polyamine aminopropyltransferase (A7ZHL0; by sequence model)
- Escherichia coli O157:H7: speE, Polyamine aminopropyltransferase (P66834; by sequence model)
- Escherichia coli O157:H7 (strain EC4115 / EHEC): speE, Polyamine aminopropyltransferase (B5YZF6; by sequence model)
- Escherichia coli O17:K52:H18 (strain UMN026 / ExPEC): speE, Polyamine aminopropyltransferase (B7N7Z1; by sequence model)
- Escherichia coli O1:K1 / APEC: speE, Polyamine aminopropyltransferase (A1A7G7; by sequence model)
- Escherichia coli O45:K1 (strain S88 / ExPEC): speE, Polyamine aminopropyltransferase (B7MBA4; by sequence model)
- Escherichia coli O6:H1 (strain CFT073 / ATCC 700928 / UPEC): speE, Polyamine aminopropyltransferase (P66833; by sequence model)
- Escherichia coli O6:K15:H31 (strain 536 / UPEC): speE, Polyamine aminopropyltransferase (Q0TLL3; by sequence model)
- Escherichia coli O7:K1 (strain IAI39 / ExPEC): speE, Polyamine aminopropyltransferase (B7NI81; by sequence model)
- Escherichia coli O8 (strain IAI1): speE, Polyamine aminopropyltransferase (B7M162; by sequence model)
- Escherichia coli O81 (strain ED1a): speE, Polyamine aminopropyltransferase (B7MNY3; by sequence model)
- Escherichia coli O9:H4 (strain HS): speE, Polyamine aminopropyltransferase (A7ZW70; by sequence model)
- Escherichia fergusonii (strain ATCC 35469 / DSM 13698 / CCUG 18766 / IAM 14443 / JCM 21226 / LMG 7866 / NBRC 102419 / NCTC 12128 / CDC 0568-73): speE, Polyamine aminopropyltransferase (B7LVY5; by sequence model)
- Halalkalibacterium halodurans (strain ATCC BAA-125 / DSM 18197 / FERM 7344 / JCM 9153 / C-125) (Bacillus halodurans): speE, Polyamine aminopropyltransferase (Q9K6B8; by sequence model)
- Halorhodospira halophila (strain DSM 244 / SL1) (Ectothiorhodospira halophila (strain DSM 244 / SL1)): speE, Polyamine aminopropyltransferase (A1WZR2; by sequence model)
- Hamiltonella defensa subsp. Acyrthosiphon pisum (strain 5AT): speE, Polyamine aminopropyltransferase (C4K3X3; by sequence model)
- Helicobacter acinonychis (strain Sheeba): speE, Polyamine aminopropyltransferase (Q17WL9; by sequence model)
- Helicobacter pylori (strain DSM 105292 / G27): speE, Polyamine aminopropyltransferase (B5Z7J7; by sequence model)
- Helicobacter pylori (strain HPAG1): speE, Polyamine aminopropyltransferase (Q1CT37; by sequence model)
- Helicobacter pylori (strain J99 / ATCC 700824) (Campylobacter pylori J99): speE, Polyamine aminopropyltransferase (Q9ZL11; by sequence model)
- Helicobacter pylori (strain P12): speE, Polyamine aminopropyltransferase (B6JM63; by sequence model)
- Helicobacter pylori (strain Shi470): speE, Polyamine aminopropyltransferase (B2USZ6; by sequence model)
- Hydrogenobaculum sp. (strain Y04AAS1): speE, Polyamine aminopropyltransferase (B4U8W2; by sequence model)
- Hyoscyamus niger (Black henbane): Spermidine synthase 1 (O48658); Spermidine synthase 2 (O48659)
- Klebsiella pneumoniae subsp. pneumoniae (strain ATCC 700721 / MGH 78578): speE, Polyamine aminopropyltransferase (A6T4R6; by sequence model)
- Klebsiella variicola (strain 342) (Klebsiella pneumoniae): speE, Polyamine aminopropyltransferase (B5Y1R1; by sequence model)
- Korarchaeum cryptofilum (strain OPF8): speE, Polyamine aminopropyltransferase (B1L5H2; by sequence model)
- Lachnoclostridium phytofermentans (strain ATCC 700394 / DSM 18823 / ISDg) (Clostridium phytofermentans): speE, Polyamine aminopropyltransferase (A9KQ99; by sequence model)
- Lachnospira eligens (strain ATCC 27750 / DSM 3376 / VPI C15-48 / C15-B4) (Eubacterium eligens): speE, Polyamine aminopropyltransferase (C4Z1Q7; by sequence model)
- Leptospira biflexa serovar Patoc (strain Patoc 1 / ATCC 23582 / Paris): speE, Polyamine aminopropyltransferase (B0STV8; by sequence model)
- Leptospira biflexa serovar Patoc (strain Patoc 1 / Ames): speE, Polyamine aminopropyltransferase (B0SI93; by sequence model)
- Leptospira interrogans serogroup Icterohaemorrhagiae serovar Lai (strain 56601): speE2, Polyamine aminopropyltransferase 2 (Q8EXA3; by sequence model); speE1, Polyamine aminopropyltransferase 1 (Q8EZP1; by sequence model)
- Leptospira interrogans serogroup Icterohaemorrhagiae serovar copenhageni (strain Fiocruz L1-130): speE, Polyamine aminopropyltransferase (Q72V65; by sequence model)
- Methanocaldococcus jannaschii (strain ATCC 43067 / DSM 2661 / JAL-1 / JCM 10045 / NBRC 100440) (Methanococcus jannaschii): speE, Polyamine aminopropyltransferase (Q57761; by sequence model)
- Methylococcus capsulatus (strain ATCC 33009 / NCIMB 11132 / Bath): speE, Polyamine aminopropyltransferase (Q606H1; by sequence model)
- Moorella thermoacetica (strain ATCC 39073 / JCM 9320): speE, Polyamine aminopropyltransferase (Q2RHH3; by sequence model)
- Mus musculus (Mouse): Srm, Spermidine synthase (Q64674)
- Mycobacterium bovis (strain ATCC BAA-935 / AF2122/97): speE, Polyamine aminopropyltransferase (Q7TY95; by sequence model)
- Mycobacterium tuberculosis (strain ATCC 25618 / H37Rv): speE, Polyamine aminopropyltransferase (P9WGE5; by sequence model)
- Mycobacterium tuberculosis (strain CDC 1551 / Oshkosh): speE, Polyamine aminopropyltransferase (P9WGE4; by sequence model)
- Neisseria meningitidis serogroup A / serotype 4A (strain DSM 15465 / Z2491): speE, Polyamine aminopropyltransferase (P60593; by sequence model)
- Neisseria meningitidis serogroup B (strain ATCC BAA-335 / MC58): speE, Polyamine aminopropyltransferase (P60594; by sequence model)
- Neurospora crassa (strain ATCC 24698 / 74-OR23-1A / CBS 708.71 / DSM 1257 / FGSC 987): spe-3, Spermidine synthase (Q9Y8H7)
- Nicotiana sylvestris (Wood tobacco) (South American tobacco): Spermidine synthase (O48660)
- Nitrosococcus oceani (strain ATCC 19707 / BCRC 17464 / JCM 30415 / NCIMB 11848 / C-107): speE, Polyamine aminopropyltransferase (Q3JDL8; by sequence model)
- Nitrosomonas europaea (strain ATCC 19718 / CIP 103999 / KCTC 2705 / NBRC 14298): speE, Polyamine aminopropyltransferase (Q82XD4; by sequence model)
- Oceanobacillus iheyensis (strain DSM 14371 / CIP 107618 / JCM 11309 / KCTC 3954 / HTE831): speE, Polyamine aminopropyltransferase (Q8CV14; by sequence model)
- Oryza sativa subsp. japonica (Rice): SPDSYN1, Spermidine synthase 1 (Q9SMB1)
- Parasynechococcus marenigrum (strain WH8102): speE, Polyamine aminopropyltransferase (Q7U3L0; by sequence model)
- Pectobacterium atrosepticum (strain SCRI 1043 / ATCC BAA-672) (Erwinia carotovora subsp. atroseptica): speE, Polyamine aminopropyltransferase (Q6D1W4; by sequence model)
- Pectobacterium carotovorum subsp. carotovorum (strain PC1): speE, Polyamine aminopropyltransferase (C6DC58; by sequence model)
- Photorhabdus laumondii subsp. laumondii (strain DSM 15139 / CIP 105565 / TT01) (Photorhabdus luminescens subsp. laumondii): speE, Polyamine aminopropyltransferase (Q7N892; by sequence model)
- Picrophilus torridus (strain ATCC 700027 / DSM 9790 / JCM 10055 / NBRC 100828 / KAW 2/3): speE, Polyamine aminopropyltransferase (Q6L1F4; by sequence model)
- Pisum sativum (Garden pea) (Lathyrus oleraceus): SPDSYN2, Spermidine synthase 2 (Q9ZTR0); SPDSYN1, Spermidine synthase 1 (Q9ZTR1)
- Prochlorococcus marinus (strain AS9601): speE, Polyamine aminopropyltransferase (A2BTR7; by sequence model)
- Prochlorococcus marinus (strain MIT 9215): speE, Polyamine aminopropyltransferase (A8G7J0; by sequence model)
- Prochlorococcus marinus (strain MIT 9301): speE, Polyamine aminopropyltransferase (A3PFH4; by sequence model)
- Prochlorococcus marinus (strain MIT 9303): speE, Polyamine aminopropyltransferase (A2CDX0; by sequence model)
- Prochlorococcus marinus (strain MIT 9312): speE, Polyamine aminopropyltransferase (Q317V6; by sequence model)
- Prochlorococcus marinus (strain MIT 9313): speE, Polyamine aminopropyltransferase (Q7V3X3; by sequence model)
- Prochlorococcus marinus (strain MIT 9515): speE, Polyamine aminopropyltransferase (A2BZ72; by sequence model)
- Prochlorococcus marinus (strain NATL1A): speE, Polyamine aminopropyltransferase (A2C5F4; by sequence model)
- Prochlorococcus marinus (strain NATL2A): speE, Polyamine aminopropyltransferase (Q46IA2; by sequence model)
- Prochlorococcus marinus (strain SARG / CCMP1375 / SS120): speE, Polyamine aminopropyltransferase (Q7V9I5; by sequence model)
- Prochlorococcus marinus subsp. pastoris (strain CCMP1986 / NIES-2087 / MED4): speE, Polyamine aminopropyltransferase (Q7UZI0; by sequence model)
- Pseudomonas aeruginosa (strain ATCC 15692 / DSM 22644 / CIP 104116 / JCM 14847 / LMG 12228 / 1C / PRS 101 / PAO1): speE2, Polyamine aminopropyltransferase 2 (Q9HV34; by sequence model); speE1, Polyamine aminopropyltransferase 1 (Q9X6R0; by sequence model)
- Pseudomonas syringae pv. tomato (strain ATCC BAA-871 / DC3000): speE, Polyamine aminopropyltransferase (Q884N3; by sequence model)
- Pyrobaculum arsenaticum (strain DSM 13514 / JCM 11321 / PZ6): speE, Polyamine aminopropyltransferase (A4WHN0; by sequence model)
- Pyrobaculum calidifontis (strain DSM 21063 / JCM 11548 / VA1): speE, Polyamine aminopropyltransferase (A3MU81; by sequence model)
- Pyrobaculum islandicum (strain DSM 4184 / JCM 9189 / GEO3): speE, Polyamine aminopropyltransferase (A1RU43; by sequence model)
- Pyrobaculum neutrophilum (strain DSM 2338 / JCM 9278 / NBRC 100436 / V24Sta) (Thermoproteus neutrophilus): speE, Polyamine aminopropyltransferase (B1YB61; by sequence model)
- Pyrococcus abyssi (strain GE5 / Orsay): speE, Polyamine aminopropyltransferase (Q9V277; by sequence model)
- Pyrococcus horikoshii (strain ATCC 700860 / DSM 12428 / JCM 9974 / NBRC 100139 / OT-3): speE, Polyamine aminopropyltransferase (O57950; by sequence model)
- Ralstonia nicotianae (strain ATCC BAA-1114 / GMI1000) (Ralstonia solanacearum): speE2, Polyamine aminopropyltransferase 2 (Q8XQC5; by sequence model); speE1, Polyamine aminopropyltransferase 1 (Q8XQC8; by sequence model)
- Rhodopirellula baltica (strain DSM 10527 / NCIMB 13988 / SH1): speE, Polyamine aminopropyltransferase (Q7UWD1; by sequence model)
- Ruegeria sp. (strain TM1040) (Silicibacter sp.): speE, Polyamine aminopropyltransferase (Q1GGU4; by sequence model)
- Saccharolobus islandicus (strain L.S.2.15 / Lassen #1) (Sulfolobus islandicus): speE, Polyamine aminopropyltransferase (C3MQ26; by sequence model)
- Saccharolobus islandicus (strain M.14.25 / Kamchatka #1) (Sulfolobus islandicus): speE, Polyamine aminopropyltransferase (C3MVE5; by sequence model)
- Saccharolobus islandicus (strain M.16.27) (Sulfolobus islandicus): speE, Polyamine aminopropyltransferase (C3N5P4; by sequence model)
- Saccharolobus islandicus (strain M.16.4 / Kamchatka #3) (Sulfolobus islandicus): speE, Polyamine aminopropyltransferase (C4KHC0; by sequence model)
- Saccharolobus islandicus (strain Y.G.57.14 / Yellowstone #1) (Sulfolobus islandicus): speE, Polyamine aminopropyltransferase (C3NEA8; by sequence model)
- Saccharolobus islandicus (strain Y.N.15.51 / Yellowstone #2) (Sulfolobus islandicus): speE, Polyamine aminopropyltransferase (C3NHE1; by sequence model)
- Salmonella agona (strain SL483): speE, Polyamine aminopropyltransferase (B5F815; by sequence model)
- Salmonella arizonae (strain ATCC BAA-731 / CDC346-86 / RSK2980): speE, Polyamine aminopropyltransferase (A9MPN3; by sequence model)
- Salmonella choleraesuis (strain SC-B67): speE, Polyamine aminopropyltransferase (Q57T89; by sequence model)
- Salmonella dublin (strain CT_02021853): speE, Polyamine aminopropyltransferase (B5FIB4; by sequence model)
- Salmonella enteritidis PT4 (strain P125109): speE, Polyamine aminopropyltransferase (B5R2R5; by sequence model)
- Salmonella gallinarum (strain 287/91 / NCTC 13346): speE, Polyamine aminopropyltransferase (B5RHA5; by sequence model)
- Salmonella heidelberg (strain SL476): speE, Polyamine aminopropyltransferase (B4TJD2; by sequence model)
- Salmonella newport (strain SL254): speE, Polyamine aminopropyltransferase (B4SU91; by sequence model)
- Salmonella paratyphi A (strain AKU_12601): speE, Polyamine aminopropyltransferase (B5BL97; by sequence model)
- Salmonella paratyphi A (strain ATCC 9150 / SARB42): speE, Polyamine aminopropyltransferase (Q5PDA0; by sequence model)
- Salmonella paratyphi B (strain ATCC BAA-1250 / SPB7): speE, Polyamine aminopropyltransferase (A9MZR2; by sequence model)
- Salmonella paratyphi C (strain RKS4594): speE, Polyamine aminopropyltransferase (C0Q5M7; by sequence model)
- Salmonella schwarzengrund (strain CVM19633): speE, Polyamine aminopropyltransferase (B4TXL7; by sequence model)
- Salmonella typhi: speE, Polyamine aminopropyltransferase (Q8Z9E2; by sequence model)
- Salmonella typhimurium (strain LT2 / SGSC1412 / ATCC 700720): speE, Polyamine aminopropyltransferase (Q8ZRS3; by sequence model)
- Schizosaccharomyces pombe (strain 972 / ATCC 24843) (Fission yeast): SPBC12C2.07c, Spermidine synthase (Q09741)
- Serratia proteamaculans (strain 568): speE, Polyamine aminopropyltransferase (A8GJ06; by sequence model)
- Shewanella oneidensis (strain ATCC 700550 / JCM 31522 / CIP 106686 / LMG 19005 / NCIMB 14063 / MR-1): speE, Polyamine aminopropyltransferase (Q8EAX8; by sequence model)
- Shigella boydii serotype 18 (strain CDC 3083-94 / BS512): speE, Polyamine aminopropyltransferase (B2U2X0; by sequence model)
- Shigella boydii serotype 4 (strain Sb227): speE, Polyamine aminopropyltransferase (Q326B5; by sequence model)
- Shigella dysenteriae serotype 1 (strain Sd197): speE, Polyamine aminopropyltransferase (Q32K90; by sequence model)
- Shigella flexneri: speE, Polyamine aminopropyltransferase (Q83MF0; by sequence model)
- Shigella flexneri serotype 5b (strain 8401): speE, Polyamine aminopropyltransferase (Q0T879; by sequence model)
- Shigella sonnei (strain Ss046): speE, Polyamine aminopropyltransferase (Q3Z5N9; by sequence model)
- Shouchella clausii (strain KSM-K16) (Alkalihalobacillus clausii): speE, Polyamine aminopropyltransferase (Q5WB31; by sequence model)
- Sodalis glossinidius (strain morsitans): speE, Polyamine aminopropyltransferase (Q2NVS1; by sequence model)
- Solanum lycopersicum (Tomato) (Lycopersicon esculentum): SPDSYN, Spermidine synthase (Q9ZS45)
- Stenotrophomonas maltophilia (strain K279a): speE, Polyamine aminopropyltransferase (B2FKR1; by sequence model)
- Stenotrophomonas maltophilia (strain R551-3): speE, Polyamine aminopropyltransferase (B4SM23; by sequence model)
- Streptococcus pneumoniae (strain ATCC BAA-255 / R6): speE, Polyamine aminopropyltransferase (P66836; by sequence model)
- Streptococcus pneumoniae serotype 4 (strain ATCC BAA-334 / TIGR4): speE, Polyamine aminopropyltransferase (P66835; by sequence model)
- Streptococcus uberis (strain ATCC BAA-854 / 0140J): speE, Polyamine aminopropyltransferase (B9DUY3; by sequence model)
- Streptomyces avermitilis (strain ATCC 31267 / DSM 46492 / JCM 5070 / NBRC 14893 / NCIMB 12804 / NRRL 8165 / MA-4680): speE, Polyamine aminopropyltransferase (Q82EU4; by sequence model)
- Streptomyces coelicolor (strain ATCC BAA-471 / A3(2) / M145): speE1, Polyamine aminopropyltransferase 1 (Q9L091; by sequence model); speE2, Polyamine aminopropyltransferase 2 (Q9X8S2; by sequence model)
- Sulfolobus acidocaldarius (strain ATCC 33909 / DSM 639 / JCM 8929 / NBRC 15157 / NCIMB 11770): speE, Polyamine aminopropyltransferase (Q4JAZ8; by sequence model)
- Sulfurisphaera tokodaii (strain DSM 16993 / JCM 10545 / NBRC 100140 / 7) (Sulfolobus tokodaii): speE, Polyamine aminopropyltransferase (Q975S5; by sequence model)
- Synechococcus elongatus (strain ATCC 33912 / PCC 7942 / FACHB-805) (Anacystis nidulans R2): speE, Polyamine aminopropyltransferase (Q31QK9; by sequence model)
- Synechococcus sp. (strain ATCC 27144 / PCC 6301 / SAUG 1402/1) (Anacystis nidulans): speE, Polyamine aminopropyltransferase (Q5N3N4; by sequence model)
- Synechococcus sp. (strain CC9311): speE, Polyamine aminopropyltransferase (Q0I685; by sequence model)
- Synechococcus sp. (strain JA-2-3B'a(2-13)) (Cyanobacteria bacterium Yellowstone B-Prime): speE, Polyamine aminopropyltransferase (Q2JQ57; by sequence model)
- Synechococcus sp. (strain JA-3-3Ab) (Cyanobacteria bacterium Yellowstone A-Prime): speE, Polyamine aminopropyltransferase (Q2JQS1; by sequence model)
- Thermoanaerobacter pseudethanolicus (strain ATCC 33223 / 39E) (Clostridium thermohydrosulfuricum): speE, Polyamine aminopropyltransferase (B0K9I5; by sequence model)
- Thermoanaerobacter sp. (strain X514): speE, Polyamine aminopropyltransferase (B0K172; by sequence model)
- Thermococcus onnurineus (strain NA1): speE, Polyamine aminopropyltransferase (B6YXJ9; by sequence model)
- Thermoplasma acidophilum (strain ATCC 25905 / DSM 1728 / JCM 9062 / NBRC 15155 / AMRC-C165): speE, Polyamine aminopropyltransferase (Q9HL75; by sequence model)
- Thermoplasma volcanium (strain ATCC 51530 / DSM 4299 / JCM 9571 / NBRC 15438 / GSS1): speE, Polyamine aminopropyltransferase (Q97BN7; by sequence model)
- Thermotoga neapolitana (strain ATCC 49049 / DSM 4359 / NBRC 107923 / NS-E): speE, Polyamine aminopropyltransferase (B9KAY3; by sequence model)
- Thermotoga petrophila (strain ATCC BAA-488 / DSM 13995 / JCM 10881 / RKU-1): speE, Polyamine aminopropyltransferase (A5IJD3; by sequence model)
- Thermus thermophilus (strain ATCC BAA-163 / DSM 7039 / HB27): speE, Polyamine aminopropyltransferase (Q72K55; by sequence model)
- Thioalkalivibrio sulfidiphilus (strain HL-EbGR7): speE, Polyamine aminopropyltransferase (B8GQ45; by sequence model)
- Vibrio vulnificus (strain CMCP6): speE, Polyamine aminopropyltransferase (Q8D3Q3; by sequence model)
- Vibrio vulnificus (strain YJ016): speE, Polyamine aminopropyltransferase (Q7MF74; by sequence model)
- Wolinella succinogenes (strain ATCC 29543 / DSM 1740 / CCUG 13145 / JCM 31913 / LMG 7466 / NCTC 11488 / FDC 602W) (Vibrio succinogenes): speE, Polyamine aminopropyltransferase (Q7M7Q6; by sequence model)
- Xanthomonas campestris pv. campestris (strain 8004): speE, Polyamine aminopropyltransferase (Q4UPN0; by sequence model)
- Xanthomonas campestris pv. campestris (strain ATCC 33913 / DSM 3586 / NCPPB 528 / LMG 568 / P 25): speE, Polyamine aminopropyltransferase (Q8P447; by sequence model)
- Xanthomonas campestris pv. campestris (strain B100): speE, Polyamine aminopropyltransferase (B0RXN7; by sequence model)
- Xanthomonas citri pv. citri (strain 306): speE, Polyamine aminopropyltransferase (Q8PFQ4; by sequence model)
- Xanthomonas euvesicatoria pv. vesicatoria (strain 85-10) (Xanthomonas campestris pv. vesicatoria): speE, Polyamine aminopropyltransferase (Q3BN93; by sequence model)
- Xanthomonas oryzae pv. oryzae (strain KACC10331 / KXO85): speE, Polyamine aminopropyltransferase (Q5H6E7; by sequence model)
- Xanthomonas oryzae pv. oryzae (strain MAFF 311018): speE, Polyamine aminopropyltransferase (Q2P928; by sequence model)
- Xanthomonas oryzae pv. oryzae (strain PXO99A): speE, Polyamine aminopropyltransferase (B2SHF6; by sequence model)
- Xylella fastidiosa (strain 9a5c): speE, Polyamine aminopropyltransferase (Q9PH03; by sequence model)
- Xylella fastidiosa (strain M12): speE, Polyamine aminopropyltransferase (B0U1H5; by sequence model)
- Xylella fastidiosa (strain M23): speE, Polyamine aminopropyltransferase (B2I6M0; by sequence model)
- Xylella fastidiosa (strain Temecula1 / ATCC 700964): speE, Polyamine aminopropyltransferase (Q87F26; by sequence model)
- Yersinia enterocolitica serotype O:8 / biotype 1B (strain NCTC 13174 / 8081): speE, Polyamine aminopropyltransferase (A1JJM8; by sequence model)
- Yersinia pestis: speE, Polyamine aminopropyltransferase (Q8ZBJ8; by sequence model)
- Yersinia pestis (strain Pestoides F): speE, Polyamine aminopropyltransferase (A4TPU4; by sequence model)
- Yersinia pestis bv. Antiqua (strain Angola): speE, Polyamine aminopropyltransferase (A9R1H4; by sequence model)
- Yersinia pestis bv. Antiqua (strain Antiqua): speE, Polyamine aminopropyltransferase (Q1C3U7; by sequence model)
- Yersinia pestis bv. Antiqua (strain Nepal516): speE, Polyamine aminopropyltransferase (Q1CLX1; by sequence model)
- Yersinia pseudotuberculosis serotype I (strain IP32953): speE, Polyamine aminopropyltransferase (Q66EH3; by sequence model)
- Yersinia pseudotuberculosis serotype IB (strain PB1/+): speE, Polyamine aminopropyltransferase (B2K4I2; by sequence model)
- Yersinia pseudotuberculosis serotype O:1b (strain IP 31758): speE, Polyamine aminopropyltransferase (A7FM33; by sequence model)
- Yersinia pseudotuberculosis serotype O:3 (strain YPIII): speE, Polyamine aminopropyltransferase (B1JK45; by sequence model)

Literature: PMID:17585781, PMID:17196392, PMID:17357156
